Class C (Glutamate)
Organism: Homo sapiens
Source: GPCRdb, gpcr class

Members (22):
1. CASR, GABBR1, GABBR2, GPR156, GPR158, GPR179, GPRC5A, GPRC5B, GPRC5C, GPRC5D, GPRC6A, GRM1, GRM2, GRM3, GRM4, GRM5, GRM6, GRM7, GRM8, TAS1R1, TAS1R2, TAS1R3